Drug: Arfolitixorin (USAN/INN)
KEGG drug D11447

Properties
* Formula: C20H23N7O6
* Exact mass: 457.1710
* Mol weight: 457.44

Efficacy
* Antineoplastic, Neoadjuvant

Targets
* TYMS

Pathways of the targets
* Pyrimidine metabolism (hsa00240)
* One carbon pool by folate (hsa00670)
* Nucleotide metabolism (hsa01232)
* Antifolate resistance (hsa01523)

Classification
* Target-based classification of drugs > Enzymes > Transferases (EC2) > Methyltransferases > TYMS

Comment
* Treatment of advanced metastatic colorectal cancer and a s a rescue drug after high-dose methotrexate treatment
* Chemical structure group: DG03254

Cross-references
* CAS: 31690-11-6
* PubChem: 384585424
* PDB-CCD: MEF[PDBj] MHF[PDBj]
